A KEGG ortholog group

Pathways
* ABC transporters (map02010)
* Quorum sensing (map02024)

Functional classification
* KEGG Orthology (KO) > Brite Hierarchies > Protein families: signaling and cellular processes > Transporters
* Transporters > ABC transporters, prokaryotic type > Phosphate and amino acid transporters > Branched-chain amino acid transporter

Name of this ortholog: branched-chain amino acid transport system permease protein
KEGG ortholog K01998
Symbol: livM

Genes in model organisms
* Escherichia coli K-12 MG1655: livM
* Pseudomonas aeruginosa PAO1: braE, PA4911

Cross-references
* COG: COG4177
* TC: 3.A.1.4

References
* Hoshino T and Kose K. Cloning, nucleotide sequences, and identification of products of the Pseudomonas aeruginosa PAO bra genes, which encode the high-affinity branched-chain amino acid transport system. J Bacteriol 172:5531-9 (1990) PMID:2120183
* Matsubara K et al. Nucleotide sequences and characterization of liv genes encoding components of the high-affinity branched-chain amino acid transport system in Salmonella typhimurium. J Biochem (Tokyo) 112:93-101 (1992) PMID:1429514
* Adams MD et al. Nucleotide sequence and genetic characterization reveal six essential genes for the LIV-I and LS transport systems of Escherichia coli. J Biol Chem 265:11436-43 (1990) PMID:2195019
